NAD
Caenorhabditis elegans, Comparative Toxicogenomics Database, MeSH D009243

Interactions in context:
- GAS-1 gene mutant form results in decreased abundance of NAD (PMID 25744875)
- Niacin inhibits the reaction [GAS-1 gene mutant form results in decreased abundance of NAD] (PMID 25744875)
- Resveratrol inhibits the reaction [GAS-1 gene mutant form results in decreased abundance of NAD] (PMID 25744875)

Effects on cell and tissue processes:
- AAK-2 protein affects the reaction [[Lithocholic Acid affects NAD metabolic process] which results in increased abundance of NAD], in Body Regions (PMID 39695227)
- [Lithocholic Acid affects NAD metabolic process] which results in increased abundance of NAD, in Body Regions (PMID 39695227)
